Kinetic measurements of one enzymatic reaction
Ovis aries: 2-oxoaldehyde dehydrogenase (NADP+) (EC 1.2.1.49). Source: Alpha-keto aldehyde dehydrogenase, an enzyme that catalyzes the enzymic oxidation of methylglyoxal to pyruvate (PMID 4383524).
  - forward direction; tissue liver; rate law Michaelis-Menten; pH 8.5, 30 °C; Km(Phenylglyoxal) 0.00066 M, concentration(Phenylglyoxal) 0.0008 to 0.004 M, Vmax 6.167e-07 mol s^-1 g^-1, concentration(unknown compound) 0.1 mg/ml, concentration(NADP+) 0.00052 M

Reaction: H2O + NADP+ + Phenylglyoxal <-> H+ + NADPH + alpha-Oxo-benzeneacetic acid (SABIO-RK)